CREB mediates brain serotonin regulation of bone mass through its expression in ventromedial hypothalamic neurons
CREB mediates brain serotonin regulation of bone mass through its expression in ventromedial hypothalamic neurons. Franck Oury, et al. Genes Dev. 2010 Oct 15;24(20):2330-2342. PMC2956211, F7

Model. Brain-derived serotonin (5-HT) regulates bone mass accrual through a CaM/CREB signaling cascade in VMH neurons. Serotonin is released from the presynaptic terminal of serotonergic neurons of the brainstem. Serotonin, following its binding to the Htr2c receptor expressed in VMH neurons, activates the CaM signaling pathway and leads to the activation of CREB by its phosphorylation. CREB favors bone mass accrual by inhibiting the activity of sympathetic neurons.

Automatic matches of the figure's words to Homo sapiens gene names (unchecked): CREB3, CREB1, ATF2, CREB5, FBN1, CREB3L4, CREB3L2, CAMKK2, CREB3L3, SCN10A, HTR2C, ATF1, CREB3L1, CREM
